A glycan

Properties
Mass: 2677.4
Composition: (Gal)3 (GlcNAc)4 (Man)3 (Neu5Ac)3

This glycan is (Gal)3 (GlcNAc)4 (Man)3 (Neu5Ac)3.
KEGG glycan G01141
